Regulon: BirA regulon
Species: Aeromonas salmonicida subsp. salmonicida A449
Database: RegPrecise 3
Biological process: Biotin biosynthesis
Effector: Biotin
Regulator family: BirA
Regulator locus tag: ASA_0271
Regulog: BirA - Psychromonadaceae/Aeromonadales
Regulator type: Transcription factor
Regulation mode: repressor
Size: 5 genes in 2 operons
Method: comparative genomics reconstruction; positions are relative to the first gene's start codon

Regulated operons:
Operon bioA
  Site: CTGTCAACA-(16)-AATTGACAA at -45 (score 7.2)
  bioA (ASA_2878): Adenosylmethionine-8-amino-7-oxononanoate aminotransferase (EC 2.6.1.62)
Operon bioB-bioF-bioC-bioD
  Site: TTGTCAATT-(16)-TGTTGACAG at -181 (score 7.2)
  bioB (ASA_2877): Biotin synthase (EC 2.8.1.6)
  bioF (ASA_2876): 8-amino-7-oxononanoate synthase (EC 2.3.1.47)
  bioC (ASA_2875): Biotin synthesis protein bioC
  bioD (ASA_2874): Dethiobiotin synthetase (EC 6.3.3.3)
